CLK4 (Homo sapiens): relations recorded in HumanCyc
Pathway Commons derived these pairs by rule from the database's reactions. Any PMIDs belong to those reactions, and may not test the pair.

CLK4 catalyses a step that follows the step catalysed by OGA [PMID 11788610].
CLK4 controls consumption of Protein serine.